A biochemical reaction

Equation:
ATP + Nicotinamide-beta-riboside <=> ADP + Nicotinamide D-ribonucleotide

Compounds:
ATP (C00002, C10H16N5O13P3)
ADP (C00008, C10H15N5O10P2)
Nicotinamide D-ribonucleotide (C00455, C11H15N2O8P)
Nicotinamide-beta-riboside (C03150, C11H15N2O5)

Substrate-product pairs:
ATP / ADP (RC00002)
Nicotinamide D-ribonucleotide / Nicotinamide-beta-riboside (RC00017)

Pathways:
Nicotinate and nicotinamide metabolism (map00760)
Metabolic pathways (map01100)

This reaction is ATP:N-ribosylnicotinamide 5'-phosphotransferase.
KEGG reaction R02324

Enzymes:
ribosylnicotinamide kinase (EC 2.7.1.22)

Orthologs:
HTH-type transcriptional regulator, transcriptional repressor of NAD biosynthesis genes (nadR, K06211): E. coli nadR
nicotinamide/nicotinate riboside kinase (NRK1_2, K10524): human NMRK2, NMRK1; budding yeast NRK1

Cross-references:
RHEA: 14020
